PPP4R1L (Homo sapiens): relations recorded in HumanCyc
The pairs below are inferred automatically from reactions and complexes. Any citations are for those, not for the pair itself.

PPP4R1L catalyses a step that precedes the step catalysed by GALNT1 [PMID 7592619, 8690719]; GALNT10; GALNT11; GALNT12; GALNT13; GALNT14; GALNT15; GALNT16; GALNT17; GALNT18; GALNT2; GALNT3; GALNT4; GALNT5; GALNT6; GALNT7; GALNT8; GALNT9; GALNTL6; OGT [PMID 2137449]; SELENOO [PMID 30270044].